Organism: Crithidia fasciculata

Sub-pathway: 5,6,7,8-tetrahydrofolate from 7,8-dihydrofolate
Step 1 of 1: Bifunctional dihydrofolate reductase-thymidylate synthase, UniProt Q23695, EC 1.5.1.3, 2.1.1.45
  (6S)-5,6,7,8-tetrahydrofolate + NADP(+) = 7,8-dihydrofolate + NADPH + H(+) [RHEA:15009]
  dUMP + (6R)-5,10-methylene-5,6,7,8-tetrahydrofolate = 7,8-dihydrofolate + dTMP [RHEA:12104]

Pathway: tetrahydrofolate biosynthesis (cofactor biosynthesis) in Crithidia fasciculata.
